Candidate Homo sapiens genes, from OCR of the figure and alias matching: NPS, TAM, CD40, CD4, BCR, F3, CIITA, MARCO
Candidate Mus musculus genes, from OCR of the figure and alias matching: Nps, Cd40, Cd4, Bcr, F3, Hc, Ciita, Marco

Caption: The interaction and materials based on tumor-associated macrophages (TAMs) to target immune cells. (A) CD8+ T cells induce tumor cell apoptosis mainly through the release of cytokines and the exocytosis of granules containing perforin and granzyme. Hydrogel, a type of nanoparticle (NP), loaded with antigens can activate CD8+ T cells indirectly with the help of macrophages expressing toll-like receptors (TLRs). In addition, lipid NPs loaded with siRNA could specifically block the M2-marker expression of TAMs and lead to decreased expression of PD-1. (B) TAMs expressing major histocompatibility complex class II (MHC-II) present tumor antigens and activate CD4+ T cells with T cell receptor (TCR). There are two ways to fully boost CD4+ T cells, one of which is modulating MHC-II expression by epigenetic silencing with chromatin modifiers, including S. crispus leaves (F3), that can inhibit CIITA transcription; the other is enhancing antigens presentation and MHC-II pathway by iron oxide NPs. (C) Regulatory B (Breg) cells secrete interleukin‐10 (IL‐10) and transforming growth factor‐β (TGF‐β), decreasing pro-inflammatory cytokine secretion of TAMs, which modulate the biological behavior of tumors. Since CD169+ macrophages capture antigens and present to B cell receptor (BCR) on B cells, liposomal NPs with glycan ligands were preferentially phagocytized to modulate B cells indirectly. Anti-CD40 antibodies acted on CD40-CD40L pathways with a greater upregulation of anti-tumor activity. (D) TAMs transfer antigens to dendritic cells (DCs) by CD169 for immunotherapy. Since TLRs exist on both DCs and TAMs, TLR agonists could enhance antigens presentation of DCs and pro-inflammation cytokines’ secretion of TAMs, leading to the immunostimulatory tumor microenvironment (TME). Via the increase of cytokines, such as IL-15, anti-MARCO antibodies activate natural killer (NK) cells. Back arrows: promotion; Red “T” arrows: inhibition.
Paper: Tailoring biomaterials and applications targeting tumor-associated macrophages in cancers. Fangqi Jing, et al. Front Immunol. 2022;13:1049164. PMC9691967, F3
Pathway figure: Tailoring biomaterials and applications targeting tumor-associated macrophages in cancers
